Pathway figure: Antiviral immune response and evasion mechanism of coronaviruses
Paper: Induction of the Antiviral Immune Response and Its Circumvention by Coronaviruses. Ping Liu, et al. Viruses. 2020 Sep;12(9):1039. PMC7551260, Figure 2
Text mining of the figure suggests these Homo sapiens genes: IFNLR1, TMPRSS2, IL10RB, ACE2, DPP4, TLR3, PLP2, TLR8, TLR7, MAVS, MYD88, TRAF3, TRAF6, TBK1, IRF1, IRF3, IRF7, TYK2

Caption: Schematic diagram of the antiviral immune response and evasion mechanism of coronaviruses. Coronaviruses are internalized into susceptible target cells by the fusion of viral and cellular membranes with unique receptors, such as ACE2, DPP4, and APN, and the RNA of the viral genome is released into the cytosol. SARS-CoV and SARS-CoV-2 exploit the serine protease TMPRSS2 for spike protein priming. The virion and the pathogen-associated molecular patterns (PAMPs) of coronavirus can be recognized by immune sensors called pattern-recognition receptors (PRRs), such as toll-like receptors (TLRs) and cytoplasm retinoic acid-inducible gene (RIG) type I like receptors (RLRs) (RIG-I/MDA5). The extracellular membrane of TLRs (TLR2/4) and endosome TLRs (TLR3/7/8) are widely expressed in epithelial cells and dendritic cells. The PAMPs of coronaviruses induce the interferon (IFN) signaling pathway for antiviral innate immune responses. RIG-I/MDA5 conveys signals through mitochondrial antiviral-signaling protein (MAVS), while TLRs signal through TIR-containing adapter protein inducing IFN-β/myeloid differentiation factor 88 (TRIF/MyD88). TNF receptor-associated factor 3 (TRAF3) activates tank-binding kinase 1/IκB kinase epsilon (TBK1/IKKε), while TRAF6 signal transduction requires activation of the IKK complex. Activated transcription factors are translocated into the nucleus to promote Type I and III IFN expression. IFNs are secreted into the extracellular space and bound to their cognate receptors IFNAR and IFNLR (IFNLR1 and IL10Rβ) to activate downstream the Janus kinase/signal transducer and activator of transcription (JAK/STAT) signaling, followed by nuclear localization of the interferon-stimulated gene factor 3 (ISGF3) complex and expression of numerous interferon stimulating genes (ISGs), leading to the establishment of an antiviral state. Suppression of IFN signal pathways by coronaviruses and their antagonists is shown in red boxes. S, severe acute respiratory symptom coronavirus (SARS-CoV); M, Middle East respiratory syndrome coronavirus (MERS-CoV); P, porcine epidemic diarrhea virus (PEDV); PD, porcine Deltacoronavirus (PDCoV); ACE2, angiotensin-converting enzyme 2; DPP4, dipeptidyl peptidase-4; APN, aminopeptidase N; TMPRSS2, transmembrane serine protease 2.
